iEC1372_W3110: Extracellular exchange
Organism: Escherichia coli str. K-12 substr. W3110
336 reactions.
The model file names no subsystems; reactions are grouped by the subsystem or pathway that their identifiers have in BiGG, VMH, KEGG or MetaCyc, so a group may be only a fragment of its pathway.

Boundary reactions, extracellular space, leaves the system: Arsenite; L-Aspartate; Biotin; Butyrate (n-C4:0); Butanesulfonate; Cobinamide; Cadmium; Cys Gly; Choline; N,N'-diacetylchitobiose; Citrate; Chloramphenicol; CMP; L-Asparagine; Glycerophosphoserine; Core oligosaccharide lipid A; D-Glucose 6-phosphate; Core oligosaccharide lipid A diphosphate; D-Galactose; Beta D-Galactose; Coprogen; Alpha-D-Galactose 1-phosphate; D-Galactarate; Coprogen unloaded (no Fe(III)); (R)-Propane-1,2-diol; (S)-Propane-1,2-diol; 1,4-alpha-D-glucan; 1,5-Diaminopentane; D-Galactonate; L-Galactonate; Galactitol; D-Galacturonate; D-Glucosamine; D-Glucosamine 6-phosphate; Gamma-butyrobetaine; GDP; D-Gluconate; D-Glucarate; D-Glucuronate; D-Glucuronate 1-phosphate; L-Glutamine; 2',3'-Cyclic AMP; 2',3'-Cyclic CMP; 2',3'-Cyclic GMP; 2',3'-Cyclic UMP; 2,3-diaminopropionate; Meso-2,6-Diaminoheptanedioate; L-Glutamate; Glycine; 2-Dehydro-3-deoxy-D-gluconate; L-Carnitine; 3,4-Dihydroxyphenylacetaldehyde; 3 AMP; 3 CMP; Guanosine 3 phosphate; 3-hydroxycinnamic acid; D-Glyceraldehyde; Glycine betaine; Glycerol; (R)-Glycerate; Glycerol 2-phosphate; Glycerol 3-phosphate; Glycolate; 3-Hydroxypropanoate; 3-(3-hydroxy-phenyl)propionate; 3 UMP; GMP; D-Carnitine; Guanosine; Oxidized glutathione; Reduced glutathione; GTP; 4-Aminobutanoate; 4-Hydroxyphenylacetaldehyde; 5-Dehydro-D-gluconate; 5-Methylthio-D-ribose; Guanine; Cytosine; Hydrogen; L-alanine-D-glutamate; L-alanine-D-glutamate-meso-2,6-diaminoheptanedioate; Cu+; Hydrogen peroxide; L-alanine-D-glutamate-meso-2,6-diaminoheptanedioate-D-alanine; L-alanine-L-glutamate; Acetate; Hydrogen sulfide; Acetoacetate; Hepta-acylated core oligosaccharide lipid A (E. coli); Hepta-acylated KDO(2)-lipid (A); Hexadecanoate (n-C16:0); Hexadecenoate (n-C16:1); Acetaldehyde; N-Acetyl-D-galactosamine; N-Acetyl-D-galactosamine 1-phosphate; Mercury charged 2; N-Acetyl-D-glucosamine; Hydrogen cyanide; N-Acetyl-D-glucosamine 1-phosphate; N-Acetyl-D-mannosamine; L-Histidine; L-Homoserine; Hexanoate (n-C6:0); Hypoxanthine; N-Acetylmuramate; Cyanate; N-Acetylneuraminate; L-Idonate; 4-Amino-4-deoxy-L-arabinose modified core oligosaccharide lipid A; D-Cysteine; O-Acetyl-L-serine; Adenine; Adenosine; L-Isoleucine; IMP; Indole; Adenosylcobalamin; Myo-Inositol; Silver; L-Cysteine; Agmatine; 2-Oxoglutarate; Inosine; Isethionic acid; Beta-Alanine; D-Alanine; L-Alanine; D-Alanyl-D-alanine; D-Allose; KDO(2)-lipid IV(A); D-Lactate; L-Lactate; Lactose; L-Leucine; KDO(2)-lipid (A); Allantoin; AMP; N-Acetyl-D-glucosamine(anhydrous)N-Acetylmuramic acid; Cold adapted KDO(2)-lipid (A); L-Arabinose; Cytidine; Arbutin; Aerobactin minus Fe3; Lipoate; L-Lysine; L-Lyxose; D-Malate; Aerobactin; L-Arginine; L-Malate.

Boundary reactions, extracellular space, leaves the system: L-Ascorbate; Deoxyadenosine; Maltose; Maltohexaose; Maltopentaose; DAMP; Maltotriose; L-methionine-R-sulfoxide; L-Methionine Sulfoxide; Maltotetraose; Decanoate (n-C10:0); D-Mannose; D-Mannose 6-phosphate; 2(alpha-D-Mannosyl)-D-glycerate; Melibiose; Methanol; Minocycline; Myo-Inositol hexakisphosphate; S-Methyl-L-methionine; D-Mannitol; D-Methionine; L-Methionine; Methanesulfonate; Nitrous oxide; DCMP; Nicotinate; Tetracycline; Tyramine; Deoxycytidine; L-Tyrosine; Phosphotyrosine; NMN; Nitric oxide; UDP-N-acetyl-D-glucosamine; Dodecanoate (n-C12:0); UDP-N-acetyl-D-galactosamine; UDPglucose; Nitrite; Nitrate; UDPgalactose; Novobiocin; UDP-D-glucuronate; DGMP; UMP; Uracil; Urea; Uridine; L-Valine; Xanthine; (O16 antigen)x4 core oligosaccharide lipid A; Superoxide anion; Octadecanoate (n-C18:0); Octadecenoate (n-C18:1); Octanoate (n-C8:0); Ornithine; Orotate; Xanthosine 5'-phosphate; Xanthosine; Deoxyguanosine; D-Xylose; L-Xylulose; Phenylacetaldehyde; Phenethylamine; L-Phenylalanine; Protoheme; (R)-Pantothenate; Propionate (n-C3:0); Dihydroxyacetone; Propanal; DIMP C10H12N4O7P; Phenylpropanoate; Phosphonate; L-Proline; L-Prolinylglycine; Psicoselysine; O-Phospho-L-serine; Putrescine; Pyridoxamine; Pyridoxal; Pyridoxine; Pyruvate; Quinate; Deoxyinosine; Alpha-D-Ribose 5-phosphate; Rifampin; D-Ribose; Dimethyl sulfide; L-Rhamnose; D-Sorbitol; Dimethyl sulfoxide; D-Serine; L-Serine; Shikimate; Sulfur dioxide; Sulfite; Dopamine; Spermidine; Succinate; Doxorubicin; Sucrose; Sulfoacetate; D-tartrate; DTMP; L-tartrate; Taurine; Thiocyanate; DUMP; Thiamin; L-Threonine; L-Threonine O-3-phosphate; Thymine; Thymidine; Trimethylamine; Trimethylamine N-oxide; Trehalose; L-Tryptophan; Deoxyuridine; Thiosulfate; Tetradecanoate (n-C14:0); Tetradecenoate (n-C14:1); (enterobacterial common antigen)x4 core oligosaccharide lipid A; Phosphoethanolamine KDO(2)-lipid (A); Enterochelin; Ethanolamine; Ethanesulfonate; Ethanol; D-Fructose 6-phosphate; Formaldehyde; Fe(III)dicitrate; Ferric 2,3-dihydroxybenzoylserine; Fe(III)hydroxamate; Fe(III)hydoxamate, unloaded; Ferrichrome; Ferrichrome minus Fe(III); Fe-enterobactin; Generic ferrioxamine-Fe-III; Ferroxamine minus Fe(3); Formate; D-Fructose; Fructoselysine; D-Fructuronate; L-Fucose; Fumarate; Fusidic acid; D-Glucose 1-phosphate; Sn-Glycero-3-phosphocholine; Sn-Glycero-3-phosphoethanolamine; Glycerophosphoglycerol; Sn-Glycero-3-phospho-1-inositol; 3 Hydroxyphenylacetic acid.

Boundary reactions, extracellular space, leaves the system: 3 Nitrotyramine; 4 Hydroxyphenylacetic acid; 6 Aminopenicillanic acid; Cellobiose; D Galactosamine; 2 3 2'3' Tetrakis beta hydroxymyristoyl D glucosaminyl 1 6 beta D glucosamine 1 4' bisphosphate; O6 antigen x4 core oligosaccharide lipid A; Penicillin G; Raffinose; Salicin; D Arabinose.

Boundary reactions, extracellular space, both ways: Calcium; Cob(I)alamin; Chloride; CO2; Co2+; D-Glucose; H+; H2O; Copper; Potassium; Magnesium; Manganese; Molybdate; Sodium; Tungstate; Ammonium; Nickel; O2; Zinc; Phosphate; Selenate; Selenite; Sulfate; Fe2+; Iron (Fe3+).